Tetrachlorodibenzodioxin (part 37 of 41)
Mus musculus, Comparative Toxicogenomics Database, MeSH D013749

- Tetrachlorodibenzodioxin promotes the reaction [2,4,5,2',4',5'-hexachlorobiphenyl results in decreased expression of SREBF1 mRNA] (PMID 21851831)
- Tetrachlorodibenzodioxin promotes the reaction [Dietary Fats results in decreased expression of SREBF1 mRNA] (PMID 27713108)
- TIPARP gene mutant form inhibits the reaction [Tetrachlorodibenzodioxin results in increased expression of SREBF1 mRNA] (PMID 25975270)
- Tetrachlorodibenzodioxin inhibits the reaction [2,4,5,2',4',5'-hexachlorobiphenyl results in decreased expression of SREBF2 mRNA] (PMID 21851831)
- [TIPARP gene mutant form results in increased susceptibility to Tetrachlorodibenzodioxin] which results in decreased expression of SRGN mRNA (PMID 25975270)
- [Tetrachlorodibenzodioxin co-treated with Ethinyl Estradiol] results in increased expression of SRM mRNA (PMID 17942748)
- [TIPARP gene mutant form results in increased susceptibility to Tetrachlorodibenzodioxin] which results in decreased expression of SRM mRNA (PMID 25975270)
- [Tetrachlorodibenzodioxin co-treated with Lipopolysaccharides] results in increased methylation of SRMS gene (PMID 21212295)
- [Tetrachlorodibenzodioxin co-treated with Ethinyl Estradiol] results in increased expression of SRP19 mRNA (PMID 17942748)
- [Tetrachlorodibenzodioxin co-treated with Ethinyl Estradiol] results in increased expression of SRP54 mRNA (PMID 17942748)
- [Tetrachlorodibenzodioxin co-treated with Ethinyl Estradiol] results in increased expression of SRP68 mRNA (PMID 17942748)
- [Tetrachlorodibenzodioxin co-treated with Ethinyl Estradiol] results in increased expression of SRP9 mRNA (PMID 17942748)
- [TIPARP gene mutant form results in increased susceptibility to Tetrachlorodibenzodioxin] which results in increased expression of SRPK1 mRNA (PMID 25975270)
- [Tetrachlorodibenzodioxin co-treated with Ethinyl Estradiol] results in increased expression of SRPK3 mRNA (PMID 17942748)
- [Tetrachlorodibenzodioxin co-treated with Ethinyl Estradiol] results in increased expression of SRPRA mRNA (PMID 17942748)
- [Tetrachlorodibenzodioxin co-treated with Ethinyl Estradiol] results in increased expression of SRPRB mRNA (PMID 17942748)
- [Tetrachlorodibenzodioxin co-treated with Ethinyl Estradiol] results in increased expression of SRPX2 mRNA (PMID 17942748)
- [TIPARP gene mutant form results in increased susceptibility to Tetrachlorodibenzodioxin] which results in increased expression of SRSF10 mRNA (PMID 25975270)
- [Tetrachlorodibenzodioxin co-treated with Ethinyl Estradiol] results in increased expression of SRSF4 mRNA (PMID 17942748)
- [Tetrachlorodibenzodioxin co-treated with Ethinyl Estradiol] results in increased expression of SRSF6 mRNA (PMID 17942748)
- [Tetrachlorodibenzodioxin co-treated with Ethinyl Estradiol] results in increased expression of SRSF9 mRNA (PMID 17942748)
- 2,4,5,2',4',5'-hexachlorobiphenyl promotes the reaction [Tetrachlorodibenzodioxin results in increased expression of SRXN1 mRNA] (PMID 21851831)
- [Tetrachlorodibenzodioxin co-treated with Ethinyl Estradiol] results in increased expression of SRXN1 mRNA (PMID 17942748)
- Tetrachlorodibenzodioxin promotes the reaction [2,4,5,2',4',5'-hexachlorobiphenyl results in increased expression of SRXN1 mRNA] (PMID 21851831)
- [TIPARP gene mutant form results in increased susceptibility to Tetrachlorodibenzodioxin] which results in increased expression of SRXN1 mRNA (PMID 25975270)
- [Tetrachlorodibenzodioxin co-treated with Ethinyl Estradiol] results in increased expression of SSBP2 mRNA (PMID 17942748)
- [TIPARP gene mutant form results in increased susceptibility to Tetrachlorodibenzodioxin] which results in increased expression of SSBP2 mRNA (PMID 25975270)
- [Tetrachlorodibenzodioxin co-treated with Ethinyl Estradiol] results in increased expression of SSR2 mRNA (PMID 17942748)
- [Tetrachlorodibenzodioxin co-treated with Ethinyl Estradiol] results in increased expression of SSR4 mRNA (PMID 17942748)
- [Tetrachlorodibenzodioxin co-treated with Ethinyl Estradiol] results in increased expression of SSRP1 mRNA (PMID 17942748)
- [Tetrachlorodibenzodioxin co-treated with Ethinyl Estradiol] results in increased expression of SST mRNA (PMID 17942748)
- [Tetrachlorodibenzodioxin co-treated with Ethinyl Estradiol] results in increased expression of SSTR2 mRNA (PMID 17942748)
- [Tetrachlorodibenzodioxin co-treated with Ethinyl Estradiol] results in increased expression of SSX2IP mRNA (PMID 17942748)
- [Tetrachlorodibenzodioxin co-treated with Ethinyl Estradiol] results in increased expression of ST13 mRNA (PMID 17942748)
- [Tetrachlorodibenzodioxin co-treated with Ethinyl Estradiol] results in increased expression of ST3GAL3 mRNA (PMID 17942748)
- [TIPARP gene mutant form results in increased susceptibility to Tetrachlorodibenzodioxin] which results in decreased expression of ST3GAL5 mRNA (PMID 25975270)
- [Tetrachlorodibenzodioxin co-treated with Ethinyl Estradiol] results in increased expression of ST6GALNAC4 mRNA (PMID 17942748)
- [TIPARP gene mutant form results in increased susceptibility to Tetrachlorodibenzodioxin] which results in increased expression of ST8SIA1 mRNA (PMID 25975270)
- [TIPARP gene mutant form results in increased susceptibility to Tetrachlorodibenzodioxin] which results in increased expression of ST8SIA3 mRNA (PMID 25975270)
- [Tetrachlorodibenzodioxin co-treated with Ethinyl Estradiol] results in increased expression of ST8SIA5 mRNA (PMID 17942748)
- [TIPARP gene mutant form results in increased susceptibility to Tetrachlorodibenzodioxin] which results in decreased expression of STAB2 mRNA (PMID 25975270)
- [Tetrachlorodibenzodioxin co-treated with Ethinyl Estradiol] results in increased expression of STAG1 mRNA (PMID 17942748)
- [Tetrachlorodibenzodioxin co-treated with Ethinyl Estradiol] results in increased expression of STAG3 mRNA (PMID 17942748)
- [Tetrachlorodibenzodioxin co-treated with Ethinyl Estradiol] results in increased expression of STAMBP mRNA (PMID 17942748)
- [TIPARP gene mutant form results in increased susceptibility to Tetrachlorodibenzodioxin] which results in decreased expression of STAP2 mRNA (PMID 25975270)
- [Tetrachlorodibenzodioxin co-treated with Ethinyl Estradiol] results in increased expression of STARD10 mRNA (PMID 17942748)
- [TIPARP gene mutant form results in increased susceptibility to Tetrachlorodibenzodioxin] which results in increased expression of STARD13 mRNA (PMID 25975270)
- [Decitabine co-treated with Tetrachlorodibenzodioxin] results in decreased expression of STARD5 mRNA (PMID 15251184)
- [Tetrachlorodibenzodioxin co-treated with Ethinyl Estradiol] results in increased expression of STARD6 mRNA (PMID 17942748)
- [Tetrachlorodibenzodioxin co-treated with Ethinyl Estradiol] results in increased expression of STARD7 mRNA (PMID 17942748)
- [Tetrachlorodibenzodioxin co-treated with Ethinyl Estradiol] results in increased expression of STAT2 mRNA (PMID 17942748)
- [TIPARP gene mutant form results in increased susceptibility to Tetrachlorodibenzodioxin] which results in decreased expression of STAT2 mRNA (PMID 25975270)
- Tetrachlorodibenzodioxin results in increased phosphorylation of and results in increased activity of STAT3 protein (PMID 23639249)
- [Tetrachlorodibenzodioxin co-treated with Ethinyl Estradiol] results in increased expression of STAT4 mRNA (PMID 17942748)
- [TIPARP gene mutant form results in increased susceptibility to Tetrachlorodibenzodioxin] which results in increased expression of STAT5B mRNA (PMID 25975270)
- [TIPARP gene mutant form results in increased susceptibility to Tetrachlorodibenzodioxin] which results in increased expression of STAT6 mRNA (PMID 25975270)
- [Tetrachlorodibenzodioxin co-treated with Ethinyl Estradiol] results in increased expression of STC2 mRNA (PMID 17942748)
- [TIPARP gene mutant form results in increased susceptibility to Tetrachlorodibenzodioxin] which results in increased expression of STEAP3 mRNA (PMID 25975270)
- [TIPARP gene mutant form results in increased susceptibility to Tetrachlorodibenzodioxin] which results in decreased expression of STEAP4 mRNA (PMID 25975270)
- [Tetrachlorodibenzodioxin co-treated with Ethinyl Estradiol] results in increased expression of STK11 mRNA (PMID 17942748)
- [Tetrachlorodibenzodioxin co-treated with Ethinyl Estradiol] results in increased expression of STK25 mRNA (PMID 17942748)
- [Tetrachlorodibenzodioxin co-treated with Ethinyl Estradiol] results in decreased expression of STK32C mRNA (PMID 17942748)
- [Tetrachlorodibenzodioxin co-treated with Ethinyl Estradiol] results in increased expression of STK33 mRNA (PMID 17942748)
- [Tetrachlorodibenzodioxin co-treated with Ethinyl Estradiol] results in increased expression of STK38 mRNA (PMID 17942748)
- [Tetrachlorodibenzodioxin co-treated with Ethinyl Estradiol] results in increased expression of STK38L mRNA (PMID 17942748)
- [Tetrachlorodibenzodioxin co-treated with Ethinyl Estradiol] results in decreased expression of STMN1 mRNA (PMID 17942748)
- [Tetrachlorodibenzodioxin co-treated with Ethinyl Estradiol] results in increased expression of STMN2 mRNA (PMID 17942748)
- [Tetrachlorodibenzodioxin co-treated with Ethinyl Estradiol] results in increased expression of STMN4 mRNA (PMID 17942748)
- [Tetrachlorodibenzodioxin co-treated with Ethinyl Estradiol] results in increased expression of STOML1 mRNA (PMID 17942748)
- [Tetrachlorodibenzodioxin co-treated with Ethinyl Estradiol] results in decreased expression of STRA6 mRNA (PMID 17942748)
- [Tetrachlorodibenzodioxin co-treated with Ethinyl Estradiol] results in increased expression of STRAP mRNA (PMID 17942748)
- [TIPARP gene mutant form results in increased susceptibility to Tetrachlorodibenzodioxin] which results in increased expression of STRBP mRNA (PMID 25975270)
- [Tetrachlorodibenzodioxin co-treated with Ethinyl Estradiol] results in increased expression of STUB1 mRNA (PMID 17942748)
- [Tetrachlorodibenzodioxin co-treated with Ethinyl Estradiol] results in increased expression of STX16 mRNA (PMID 17942748)
- [Tetrachlorodibenzodioxin co-treated with Ethinyl Estradiol] results in increased expression of STX17 mRNA (PMID 17942748)
- [Tetrachlorodibenzodioxin co-treated with Ethinyl Estradiol] results in increased expression of STX3 mRNA (PMID 17942748)
- [Tetrachlorodibenzodioxin co-treated with Ethinyl Estradiol] results in increased expression of STX5A mRNA (PMID 17942748)
- [Tetrachlorodibenzodioxin co-treated with Ethinyl Estradiol] results in increased expression of STX8 mRNA (PMID 17942748)
- [Tetrachlorodibenzodioxin affects the methylation of STXBP1 intron] which results in decreased expression of STXBP1 mRNA (PMID 33017471, 33017471)
- [Tetrachlorodibenzodioxin co-treated with Ethinyl Estradiol] results in increased expression of STXBP1 mRNA (PMID 17942748)
- [Tetrachlorodibenzodioxin co-treated with Ethinyl Estradiol] results in increased expression of STYX mRNA (PMID 17942748)
- [Tetrachlorodibenzodioxin co-treated with Ethinyl Estradiol] results in increased expression of SUCLG1 mRNA (PMID 17942748)
- [Tetrachlorodibenzodioxin co-treated with Ethinyl Estradiol] results in increased expression of SUGP1 mRNA (PMID 17942748)
- [Tetrachlorodibenzodioxin co-treated with Ethinyl Estradiol] results in increased expression of SULF2 mRNA (PMID 17942748)
- [TIPARP gene mutant form results in increased susceptibility to Tetrachlorodibenzodioxin] which results in decreased expression of SULT1A1 mRNA (PMID 25975270)
- [Tetrachlorodibenzodioxin co-treated with 2,4,5,2',4',5'-hexachlorobiphenyl co-treated with Diethylhexyl Phthalate co-treated with bisphenol A] results in decreased expression of SULT1B1 mRNA (PMID 28433925)
- [Tetrachlorodibenzodioxin co-treated with bisphenol A co-treated with 2,4,5,2',4',5'-hexachlorobiphenyl co-treated with Diethylhexyl Phthalate co-treated with Dietary Fats] results in increased expression of SULT1E1 mRNA (PMID 23756648)
- [Tetrachlorodibenzodioxin co-treated with bisphenol A co-treated with 2,4,5,2',4',5'-hexachlorobiphenyl co-treated with Diethylhexyl Phthalate co-treated with Dietary Fats] results in increased expression of SULT1E1 protein (PMID 23756648)
- [Tetrachlorodibenzodioxin co-treated with 2,4,5,2',4',5'-hexachlorobiphenyl co-treated with Diethylhexyl Phthalate co-treated with bisphenol A] results in decreased expression of SULT2A7 mRNA (PMID 28433925)
- TIPARP gene mutant form promotes the reaction [Tetrachlorodibenzodioxin results in decreased expression of SULT2A8 mRNA] (PMID 34129049)
- [Tetrachlorodibenzodioxin co-treated with 2,4,5,2',4',5'-hexachlorobiphenyl co-treated with Diethylhexyl Phthalate co-treated with bisphenol A] results in decreased expression of SULT5A1 mRNA (PMID 28433925)
- [TIPARP gene mutant form results in increased susceptibility to Tetrachlorodibenzodioxin] which results in increased expression of SUN3 mRNA (PMID 25975270)
- [Tetrachlorodibenzodioxin co-treated with Ethinyl Estradiol] results in increased expression of SUPT3H mRNA (PMID 17942748)
- [Tetrachlorodibenzodioxin co-treated with Ethinyl Estradiol] results in increased expression of SURF1 mRNA (PMID 17942748)
- [TIPARP gene mutant form results in increased susceptibility to Tetrachlorodibenzodioxin] which results in decreased expression of SURF2 mRNA (PMID 25975270)
- [Tetrachlorodibenzodioxin co-treated with Ethinyl Estradiol] results in increased expression of SURF6 mRNA (PMID 17942748)
- [Tetrachlorodibenzodioxin co-treated with Ethinyl Estradiol] results in increased expression of SUSD2 mRNA (PMID 17942748)
- [Tetrachlorodibenzodioxin co-treated with Ethinyl Estradiol] results in increased expression of SUV39H2 mRNA (PMID 17942748)
- [Tetrachlorodibenzodioxin co-treated with Ethinyl Estradiol] results in increased expression of SUZ12 mRNA (PMID 17942748)
- [Tetrachlorodibenzodioxin co-treated with Ethinyl Estradiol] results in increased expression of SYCN mRNA (PMID 17942748)
- [TIPARP gene mutant form results in increased susceptibility to Tetrachlorodibenzodioxin] which results in increased expression of SYNE1 mRNA (PMID 25975270)
- [Tetrachlorodibenzodioxin co-treated with Ethinyl Estradiol] results in increased expression of SYNJ2 mRNA (PMID 17942748)
- 2-methyl-2H-pyrazole-3-carboxylic acid (2-methyl-4-o-tolylazophenyl)amide inhibits the reaction [Tetrachlorodibenzodioxin results in decreased expression of SYP mRNA] (PMID 36782369)
- [Tetrachlorodibenzodioxin affects the methylation of SYT1 intron] which results in increased expression of SYT1 mRNA (PMID 33017471, 33017471)
- [Tetrachlorodibenzodioxin co-treated with Ethinyl Estradiol] results in increased expression of SYT5 mRNA (PMID 17942748)
- [Tetrachlorodibenzodioxin co-treated with Ethinyl Estradiol] results in increased expression of SYTL4 mRNA (PMID 17942748)
- [TIPARP gene mutant form results in increased susceptibility to Tetrachlorodibenzodioxin] which results in decreased expression of TACC1 mRNA (PMID 25975270)
- [TIPARP gene mutant form results in increased susceptibility to Tetrachlorodibenzodioxin] which results in decreased expression of TACC2 mRNA (PMID 25975270)
- [Tetrachlorodibenzodioxin co-treated with Ethinyl Estradiol] results in increased expression of TACC3 mRNA (PMID 17942748)
- [Tetrachlorodibenzodioxin co-treated with Ethinyl Estradiol] results in increased expression of TAF12 mRNA (PMID 17942748)
- [Tetrachlorodibenzodioxin co-treated with Ethinyl Estradiol] results in increased expression of TAF1C mRNA (PMID 17942748)
- [Tetrachlorodibenzodioxin co-treated with Ethinyl Estradiol] results in increased expression of TAF3 mRNA (PMID 17942748)
- [Tetrachlorodibenzodioxin co-treated with Ethinyl Estradiol] results in increased expression of TAF5L mRNA (PMID 17942748)
- [Tetrachlorodibenzodioxin co-treated with Lipopolysaccharides] results in increased methylation of TAF5L gene (PMID 21212295)
- [Tetrachlorodibenzodioxin co-treated with Ethinyl Estradiol] results in increased expression of TAF6 mRNA (PMID 17942748)
- [Tetrachlorodibenzodioxin co-treated with Ethinyl Estradiol] results in increased expression of TAF9 mRNA (PMID 17942748)
- [TIPARP gene mutant form results in increased susceptibility to Tetrachlorodibenzodioxin] which results in decreased expression of TAF9 mRNA (PMID 25975270)
- [Tetrachlorodibenzodioxin co-treated with Ethinyl Estradiol] results in increased expression of TAGAP1 mRNA (PMID 17942748)
- [TIPARP gene mutant form results in increased susceptibility to Tetrachlorodibenzodioxin] which results in increased expression of TAPT1 mRNA (PMID 25975270)
- [Tetrachlorodibenzodioxin co-treated with Ethinyl Estradiol] results in increased expression of TARS1 mRNA (PMID 17942748)
- [Tetrachlorodibenzodioxin co-treated with Ethinyl Estradiol] results in increased expression of TAS1R1 mRNA (PMID 17942748)
- [TIPARP gene mutant form results in increased susceptibility to Tetrachlorodibenzodioxin] which results in increased expression of TAS2R117 mRNA (PMID 25975270)
- [Tetrachlorodibenzodioxin co-treated with Ethinyl Estradiol] results in increased expression of TAT mRNA (PMID 17942748)
- [Tetrachlorodibenzodioxin co-treated with Ethinyl Estradiol] results in increased expression of TAX1BP3 mRNA (PMID 17942748)
- [TIPARP gene mutant form results in increased susceptibility to Tetrachlorodibenzodioxin] which results in increased expression of TBC1D1 mRNA (PMID 25975270)
- [Tetrachlorodibenzodioxin co-treated with Ethinyl Estradiol] results in increased expression of TBC1D10A mRNA (PMID 17942748)
- [Tetrachlorodibenzodioxin co-treated with Ethinyl Estradiol] results in increased expression of TBC1D15 mRNA (PMID 17942748)
- [TIPARP gene mutant form results in increased susceptibility to Tetrachlorodibenzodioxin] which results in increased expression of TBC1D16 mRNA (PMID 25975270)
- [TIPARP gene mutant form results in increased susceptibility to Tetrachlorodibenzodioxin] which results in increased expression of TBC1D31 mRNA (PMID 25975270)
- [TIPARP gene mutant form results in increased susceptibility to Tetrachlorodibenzodioxin] which results in increased expression of TBC1D8 mRNA (PMID 25975270)
- [TIPARP gene mutant form results in increased susceptibility to Tetrachlorodibenzodioxin] which results in decreased expression of TBC1D8B mRNA (PMID 25975270)
- [Tetrachlorodibenzodioxin co-treated with Ethinyl Estradiol] results in decreased expression of TBCB mRNA (PMID 17942748)
- [TIPARP gene mutant form results in increased susceptibility to Tetrachlorodibenzodioxin] which results in decreased expression of TBCCD1 mRNA (PMID 25975270)
- [TIPARP gene mutant form results in increased susceptibility to Tetrachlorodibenzodioxin] which results in increased expression of TBCEL mRNA (PMID 25975270)
- [Tetrachlorodibenzodioxin co-treated with Ethinyl Estradiol] results in increased expression of TBK1 mRNA (PMID 17942748)
- [Tetrachlorodibenzodioxin co-treated with Ethinyl Estradiol] results in increased expression of TBPL1 mRNA (PMID 17942748)
- [Tetrachlorodibenzodioxin co-treated with Ethinyl Estradiol] results in increased expression of TBRG1 mRNA (PMID 17942748)
- [Tetrachlorodibenzodioxin co-treated with Ethinyl Estradiol] results in increased expression of TBRG4 mRNA (PMID 17942748)
- [Tetrachlorodibenzodioxin co-treated with Ethinyl Estradiol] results in increased expression of TBX19 mRNA (PMID 17942748)
- [Tetrachlorodibenzodioxin affects the methylation of TBX3 enhancer] which results in decreased expression of TBX3 mRNA (PMID 33017471, 33017471)
- [Tetrachlorodibenzodioxin co-treated with Ethinyl Estradiol] results in increased expression of TBX6 mRNA (PMID 17942748)
- [Tetrachlorodibenzodioxin co-treated with Ethinyl Estradiol] results in increased expression of TBXAS1 mRNA (PMID 17942748)
- [Tetrachlorodibenzodioxin co-treated with Ethinyl Estradiol] results in increased expression of TCEAL8 mRNA (PMID 17942748)
- [Tetrachlorodibenzodioxin co-treated with Ethinyl Estradiol] results in increased expression of TCERG1 mRNA (PMID 17942748)
- [Tetrachlorodibenzodioxin co-treated with Ethinyl Estradiol] results in increased expression of TCF19 mRNA (PMID 17942748)
- [Tetrachlorodibenzodioxin co-treated with Ethinyl Estradiol] results in increased expression of TCF3 mRNA (PMID 17942748)
- [Tetrachlorodibenzodioxin co-treated with Lipopolysaccharides] results in decreased methylation of TCF4 gene (PMID 21212295)
- [TIPARP gene mutant form results in increased susceptibility to Tetrachlorodibenzodioxin] which results in increased expression of TCF7L2 mRNA (PMID 25975270)
- [Tetrachlorodibenzodioxin co-treated with Ethinyl Estradiol] results in decreased expression of TCFL1 mRNA (PMID 17942748)
- [Tetrachlorodibenzodioxin co-treated with Ethinyl Estradiol] results in increased expression of TCL1 mRNA (PMID 17942748)
- [Tetrachlorodibenzodioxin co-treated with Ethinyl Estradiol] results in increased expression of TCN2 mRNA (PMID 17942748)
- [Tetrachlorodibenzodioxin co-treated with Ethinyl Estradiol] results in increased expression of TCOF1 mRNA (PMID 17942748)
- [Tetrachlorodibenzodioxin co-treated with Ethinyl Estradiol] results in increased expression of TCP1 mRNA (PMID 17942748)
- Resveratrol inhibits the reaction [Tetrachlorodibenzodioxin results in increased expression of TCRA protein] (PMID 20715097)
- Resveratrol inhibits the reaction [Tetrachlorodibenzodioxin results in increased expression of TCRB protein] (PMID 20715097)
- [Tetrachlorodibenzodioxin co-treated with Ethinyl Estradiol] results in increased expression of TDG mRNA (PMID 17942748)
- [Tetrachlorodibenzodioxin co-treated with Ethinyl Estradiol] results in increased expression of TDO2 mRNA (PMID 17942748)
- [Tetrachlorodibenzodioxin affects the methylation of TDRD7 intron] which results in increased expression of TDRD7 mRNA (PMID 33017471, 33017471)
- [TIPARP gene mutant form results in increased susceptibility to Tetrachlorodibenzodioxin] which results in increased expression of TEC mRNA (PMID 25975270)
- [Tetrachlorodibenzodioxin co-treated with 2,4,5,2',4',5'-hexachlorobiphenyl co-treated with Diethylhexyl Phthalate co-treated with bisphenol A] results in decreased expression of TECR mRNA (PMID 28433925)
- [Tetrachlorodibenzodioxin co-treated with Ethinyl Estradiol] results in increased expression of TECR mRNA (PMID 17942748)
- [Tetrachlorodibenzodioxin co-treated with Lipopolysaccharides] results in increased methylation of TEDDM1 gene (PMID 21212295)
- [Tetrachlorodibenzodioxin co-treated with Ethinyl Estradiol] results in increased expression of TEF mRNA (PMID 17942748)
- [TIPARP gene mutant form results in increased susceptibility to Tetrachlorodibenzodioxin] which results in decreased expression of TEK mRNA (PMID 25975270)
- [Tetrachlorodibenzodioxin co-treated with Ethinyl Estradiol] results in increased expression of TEKT1 mRNA (PMID 17942748)
- [Tetrachlorodibenzodioxin co-treated with Ethinyl Estradiol] results in increased expression of TEKT2 mRNA (PMID 17942748)
- TIPARP gene mutant form promotes the reaction [Tetrachlorodibenzodioxin results in increased expression of TEKT5 mRNA] (PMID 34129049)
- [Tetrachlorodibenzodioxin affects the methylation of TENM4 intron] which results in decreased expression of TENM4 mRNA (PMID 33017471, 33017471)
- [Tetrachlorodibenzodioxin co-treated with Ethinyl Estradiol] results in increased expression of TERF2IP mRNA (PMID 17942748)
- [TIPARP gene mutant form results in increased susceptibility to Tetrachlorodibenzodioxin] which results in increased expression of TERT mRNA (PMID 25975270)
- [Tetrachlorodibenzodioxin co-treated with Ethinyl Estradiol] results in increased expression of TFAP2C mRNA (PMID 17942748)
- [Tetrachlorodibenzodioxin affects the methylation of TFCP2L1 intron] which results in decreased expression of TFCP2L1 mRNA (PMID 33017471, 33017471)
- [Tetrachlorodibenzodioxin co-treated with Ethinyl Estradiol] results in decreased expression of TFCP2L1 mRNA (PMID 17942748)
- [Tetrachlorodibenzodioxin co-treated with Ethinyl Estradiol] results in increased expression of TFDP1 mRNA (PMID 17942748)
- [Tetrachlorodibenzodioxin co-treated with Ethinyl Estradiol] results in increased expression of TFF1 mRNA (PMID 17942748)
- [Tetrachlorodibenzodioxin co-treated with Ethinyl Estradiol] results in increased expression of TFIP11 mRNA (PMID 17942748)
- [Tetrachlorodibenzodioxin co-treated with Ethinyl Estradiol] results in increased expression of TFRC mRNA (PMID 17942748)
- TGFA gene mutant form affects the susceptibility to Tetrachlorodibenzodioxin (PMID 11399798)
- TGFA protein affects the susceptibility to Tetrachlorodibenzodioxin (PMID 16906519)
- TGFA protein results in decreased susceptibility to Tetrachlorodibenzodioxin (PMID 14514962)
- Tretinoin promotes the reaction [Tetrachlorodibenzodioxin results in decreased expression of TGFA protein] (PMID 2260090)
- [Estradiol co-treated with Tetrachlorodibenzodioxin] results in increased expression of TGFB1 mRNA (PMID 11861973)
- [[Lipopolysaccharides binds to and results in increased activity of TLR4 protein] which co-treated with Tetrachlorodibenzodioxin] results in increased expression of TGFB1 mRNA (PMID 21097750)
- TIPARP gene mutant form promotes the reaction [Tetrachlorodibenzodioxin results in increased expression of TGFB1 mRNA] (PMID 34129049)
- Tretinoin promotes the reaction [Tetrachlorodibenzodioxin results in decreased expression of TGFB1 protein] (PMID 2260090)
- [Estradiol co-treated with Tetrachlorodibenzodioxin] results in increased expression of TGFB3 mRNA (PMID 11861973)
- [[Lipopolysaccharides binds to and results in increased activity of TLR4 protein] which co-treated with Tetrachlorodibenzodioxin] results in increased expression of TGFB3 mRNA (PMID 21097750)
- TGFB3 protein affects the susceptibility to Tetrachlorodibenzodioxin (PMID 15668235)
- [Tetrachlorodibenzodioxin co-treated with Ethinyl Estradiol] results in increased expression of TGFBI mRNA (PMID 17942748)
- 2,4,5,2',4',5'-hexachlorobiphenyl promotes the reaction [Tetrachlorodibenzodioxin results in increased expression of TGFBR2 mRNA] (PMID 21851831)
- [Tetrachlorodibenzodioxin co-treated with Ethinyl Estradiol] results in increased expression of TGFBR2 mRNA (PMID 17942748)
- Tetrachlorodibenzodioxin promotes the reaction [2,4,5,2',4',5'-hexachlorobiphenyl results in increased expression of TGFBR2 mRNA] (PMID 21851831)
- [Tetrachlorodibenzodioxin co-treated with Ethinyl Estradiol] results in increased expression of TGIF2 mRNA (PMID 17942748)
- [TIPARP gene mutant form results in increased susceptibility to Tetrachlorodibenzodioxin] which results in decreased expression of TGM1 mRNA (PMID 25975270)
- [Tetrachlorodibenzodioxin co-treated with Ethinyl Estradiol] results in increased expression of TGM2 mRNA (PMID 17942748)
- [bisphenol A co-treated with Diethylhexyl Phthalate] inhibits the reaction [Tetrachlorodibenzodioxin results in decreased expression of TH protein] (PMID 19481886)
- [bisphenol A co-treated with Tetrachlorodibenzodioxin] inhibits the reaction [Diethylhexyl Phthalate results in decreased expression of TH protein] (PMID 19481886)
- [Diethylhexyl Phthalate co-treated with Tetrachlorodibenzodioxin] inhibits the reaction [bisphenol A results in decreased expression of TH protein] (PMID 19481886)
- [Tetrachlorodibenzodioxin co-treated with Lipopolysaccharides] results in decreased methylation of TH gene (PMID 21212295)
- [Tetrachlorodibenzodioxin co-treated with Ethinyl Estradiol] results in increased expression of THBD mRNA (PMID 17942748)
- [Tetrachlorodibenzodioxin co-treated with Ethinyl Estradiol] results in increased expression of THBS4 mRNA (PMID 17942748)
- [Tetrachlorodibenzodioxin co-treated with Ethinyl Estradiol] results in increased expression of THOC5 mRNA (PMID 17942748)
- [Tetrachlorodibenzodioxin co-treated with Ethinyl Estradiol] results in increased expression of THOP1 mRNA (PMID 17942748)
- Tetrachlorodibenzodioxin promotes the reaction [Triiodothyronine binds to THRA protein] (PMID 9664232)
- [Tetrachlorodibenzodioxin co-treated with Ethinyl Estradiol] results in decreased expression of THSD1 mRNA (PMID 17942748)
- [Tetrachlorodibenzodioxin co-treated with Ethinyl Estradiol] results in increased expression of THUMPD1 mRNA (PMID 17942748)
- [Tetrachlorodibenzodioxin co-treated with Ethinyl Estradiol] results in increased expression of TIAL1 mRNA (PMID 17942748)
- [Tetrachlorodibenzodioxin co-treated with Ethinyl Estradiol] results in increased expression of TIAM1 mRNA (PMID 17942748)
- [TIPARP gene mutant form results in increased susceptibility to Tetrachlorodibenzodioxin] which results in decreased expression of TICAM1 mRNA (PMID 25975270)
- [TIPARP gene mutant form results in increased susceptibility to Tetrachlorodibenzodioxin] which results in decreased expression of TIFA mRNA (PMID 25975270)
- [Tetrachlorodibenzodioxin co-treated with Ethinyl Estradiol] results in increased expression of TIMELESS mRNA (PMID 17942748)
- [Tetrachlorodibenzodioxin co-treated with Ethinyl Estradiol] results in increased expression of TIMM10 mRNA (PMID 17942748)
- [Tetrachlorodibenzodioxin co-treated with Ethinyl Estradiol] results in increased expression of TIMM17A mRNA (PMID 17942748)
- [Tetrachlorodibenzodioxin co-treated with Ethinyl Estradiol] results in increased expression of TIMM17B mRNA (PMID 17942748)
- [Tetrachlorodibenzodioxin co-treated with Ethinyl Estradiol] results in increased expression of TIMM22 mRNA (PMID 17942748)
- [Tetrachlorodibenzodioxin co-treated with Ethinyl Estradiol] results in increased expression of TIMM23 mRNA (PMID 17942748)
